Organism: Rattus norvegicus
Source: CORUM
Cell line: liver
Purification: coimmunoprecipitation
Reference: PMID 1315316

Subunits (3):
- Nsf (N-ethylmaleimide sensitive factor, vesicle fusing ATPase): Vesicle-fusing ATPase
- Napg (NSF attachment protein gamma): Gamma-soluble NSF attachment protein
- Stx1a (syntaxin 1A): Syntaxin-1A

Complex: Nsf-Stx1a-NAPG complex
Since Napg from rat was not available in the UniProt database at the time of annotation, the orthologous human protein was used.
Functions: vesicle fusion; synaptic vesicle transport; synaptic vesicle exocytosis
